Neburon
KEGG compound C11188
Also called: Kloben

Properties:
Formula: C12H16Cl2N2O
Exact mass: 274.0640
Mol weight: 275.17

Classification:
Pesticides > Pesticides > Herbicides > Urea herbicides

Cross-references:
CAS: 555-37-3
PubChem: 13369
NIKKAJI: J1.619E
